# inner membrane protein
KEGG ortholog K07340
Symbol: ybbJ

[Functional classification]
  KEGG Orthology (KO) > Not Included in Pathway or Brite > Unclassified: signaling and cellular processes > Structural proteins

[Genes in model organisms]
  Escherichia coli K-12 MG1655: ybbJ
  Pseudomonas aeruginosa PAO1: PA5211

[Cross-references]
  COG: COG1585
